Formation of the Early Elongation Complex

Organism: Homo sapiens
Source: Reactome R-HSA-113418; GO: transcription elongation by RNA polymerase II (GO:0006368)

Transcription elongation by RNA polymerase II (RNAPII) is controlled by a number of trans-acting transcription elongation factors as well as by cis-acting elements. Transcription elongation is a rate-limiting step for proper mRNA production in which the phosphorylation of Pol II CTD is a crucial biochemical event. The role of CTD phosphorylation in transcription by Pol II is greatly impaired by protein kinase inhibitors such as 5,6-dichloro-1- ribofuranosylbenzimidazole (DRB), which block CTD phosphorylation and induce arrest of elongating Pol II. DRB-sensitive activation Pol II CTD during elongation has enabled the isolation of two sets of factors -Negative Elongation Factors (NELF) and DRB sensitivity inducing factor (DSIF). P-Tefb is a DRB-sensitive, cyclin-dependent CTD kinase composed of Cdk9 that carries out Serine-2 phosphorylation of Pol II CTD during elongation.
The mechanism by which DSIF, NELF and P-TEFb act together in Pol II-regulated elongation is yet to be fully understood. Various biochemical evidences point to a model in which DSIF and NELF negatively regulate elongation through interactions with polymerase containing a hypophosphorylated CTD. Subsequent phosphorylation of the Pol II CTD by P-Tefb might promote elongation by inhibiting interactions of DSIF and NELF with the elongation complex.
References, PMID: 10916156, 11940650

Parent pathway: RNA Polymerase II Transcription Elongation

Steps in order:

Step 1. Hypophosphorylation of RNA Pol II CTD by FCP1P protein
Equation: TFIIH + capped pre-mRNA:CBC:RNA Pol II (phosphorylated) complex + CTDP1 => RNA Pol II (hypophosphorylated):capped pre-mRNA complex + TFIIH
Compartment: nucleoplasm
Enzyme or catalyst: CTDP1, phosphoprotein phosphatase activity (EC 3.1.3.55)
FCP1 dephosphorylates RNAP II in ternary elongation complexes as well as in solution and is thought to function in the recycling of RNAP II during the transcription cycle. Biochemical experiments suggest that human FCP1 targets CTDs that are phosphorylated at serine 2 (CTD-serine 2) and/or CTD-serine 5. It is also observed to stimulate elongation independent of its catalytic activity. Dephosphorylation of Ser2 - phosphorylated Pol II results in hypophosphorylated form that disengages capping enzymes (CE).
Where:
  TFIIH = complex of GTF2H2, GTF2H5, ERCC2, ERCC3, GTF2H4, CAK, GTF2H1, GTF2H3
  CAK = complex of CDK7, MNAT1, CCNH
  capped pre-mRNA:CBC:RNA Pol II (phosphorylated) complex = complex of Cap Binding Complex (CBC), RNA Polymerase II (phosphorylated):TFIIF:capped pre-mRNA
  Cap Binding Complex (CBC) = complex of NCBP2, NCBP1
  RNA Polymerase II (phosphorylated):TFIIF:capped pre-mRNA = complex of capped pre-mRNA, RNA polymerase II (phosphorylated):TFIIF complex
  RNA polymerase II (phosphorylated):TFIIF complex = complex of TFIIF, RNA Polymerase II holoenzyme complex (phosphorylated)
  TFIIF = complex of GTF2F2, GTF2F1
  RNA Polymerase II holoenzyme complex (phosphorylated) = complex of POLR2J, POLR2G, POLR2H, POLR2E, POLR2L, POLR2B, POLR2K, POLR2I, POLR2D, POLR2C, POLR2F, p-S5(CTD)-POLR2A
  p-S5(CTD)-POLR2A: with O-phospho-L-serine at 1843, O-phospho-L-serine at 1850, O-phospho-L-serine at 1857, O-phospho-L-serine at 1864, O-phospho-L-serine at 1871, O-phospho-L-serine at 1878, O-phospho-L-serine at 1892, O-phospho-L-serine at 1899, O-phospho-L-serine at 1906, O-phospho-L-serine at 1913, O-phospho-L-serine at 1920, O-phospho-L-serine at 1927, O-phospho-L-serine at 1934
  RNA Pol II (hypophosphorylated):capped pre-mRNA complex = complex of capped pre-mRNA, RNA Polymerase II holoenzyme complex (hypophosphorylated):TFIIF complex, Cap Binding Complex (CBC), CTDP1
  RNA Polymerase II holoenzyme complex (hypophosphorylated):TFIIF complex = complex of POLR2J, TFIIF, POLR2G, POLR2H, POLR2E, POLR2L, POLR2B, POLR2K, POLR2I, POLR2D, POLR2F, POLR2C, p-S5(CTD)-POLR2A
References, PMID: 9765293, 12370301
Follows, from another pathway: Recognition and binding of the mRNA cap by the cap-binding complex (in mRNA Capping)
Followed by: step 2

Step 2. DSIF complex binds to RNA Pol II (hypophosphorylated)
Equation: RNA Pol II (hypophosphorylated):capped pre-mRNA complex + DSIF complex => RNA Pol II (hypophosphorylated) complex bound to DSIF protein
Compartment: nucleoplasm
DSIF is a heterodimer consisting of hSPT4 (human homolog of yeast Spt4- p14) and hSPT5 (human homolog of yeast Spt5-p160). DSIF association with Pol II may be enabled by Spt5 binding to Pol II creating a scaffold for NELF binding (Wada et al.,1998). Spt5 subunit of DSIF can be phosphorylated by P-TEFb.
Where:
  DSIF complex = complex of SUPT4H1, p-SUPT5H
  p-SUPT5H: with phosphorylated residue
  RNA Pol II (hypophosphorylated) complex bound to DSIF protein = complex of RNA Pol II (hypophosphorylated):capped pre-mRNA complex, DSIF complex
References, PMID: 12653964, 9450929
Follows, from another pathway: Formation of DSIF complex (in RNA Polymerase II Pre-transcription Events)
Followed by: step 3

Step 3. Formation of DSIF:NELF:early elongation complex
Equation: NTP(4-) + RNA Pol II (hypophosphorylated) complex bound to DSIF protein + NELF complex => DSIF:NELF:early elongation complex + NTP(4-)
Compartment: nucleoplasm
NELF complex is a ~ 300 kDa multiprotein complex composed of 5 peptides (A - E): ~66,61,59,58 and 46 kDa. All these peptides are required for NELF-mediated inhibition of Pol II elongation. NELF complex has been reported to bind to the pre-formed DSIF:RNA Pol II complex that may act as a scaffold for its binding. NELF-A is suspected to be involved in Wolf-Hirschhorn syndrome.
Binding of DSIF:NELF to RNA Pol II CTD results in abortive termination of early elongation steps by the growing transcripts.
Where:
  NTP(4-) = nucleoside 5'-triphoshate(4-)
  NELF complex = complex of NELFB, NELFA, NELFE, NELFCD
  DSIF:NELF:early elongation complex = complex of RNA Pol II (hypophosphorylated) complex bound to DSIF protein, NELF complex
References, PMID: 11940650
Follows, from another pathway: Formation of NELF complex (in RNA Polymerase II Pre-transcription Events)
Leads on, in another pathway, to: Abortive termination of early transcription elongation by DSIF:NELF (in RNA Polymerase II Pre-transcription Events); Hyperphosphorylation (Ser2) of RNA Pol II CTD by P-TEFb complex (in Formation of RNA Pol II elongation complex)

Members (33): CCNH, CDK7, CTDP1, ERCC2, ERCC3, GTF2F1, GTF2F2, GTF2H1, GTF2H2, GTF2H3, GTF2H4, GTF2H5, MNAT1, NCBP1, NCBP2, NELFA, NELFB, NELFCD, NELFE, POLR2A, POLR2B, POLR2C, POLR2D, POLR2E, POLR2F, POLR2G, POLR2H, POLR2I, POLR2J, POLR2K, POLR2L, SUPT4H1, SUPT5H